citronellal
Mus musculus, Comparative Toxicogenomics Database, MeSH C108217

Citronellal results in increased activity of protein:
- Or10h28, Or1a1b, Or6e1 (PMID 15598656)

Citronellal results in decreased activity of protein:
- Alad (PMID 25218989)

Interactions in context:
- GNA15 protein results in increased susceptibility to citronellal (PMID 9875846)
- [GNA15 protein results in increased susceptibility to citronellal] which results in increased activity of OR6E1 protein (PMID 9875846)
- OR1A1B protein binds to citronellal (PMID 17681278)
- [citronellal results in increased activity of OR6E1 protein] which results in increased abundance of Cyclic AMP (PMID 15598656)
- OR6E1 protein binds to citronellal (PMID 17681278)

Effects on cell and tissue processes:
- citronellal results in increased cAMP biosynthetic process, in Olfactory Receptor Neurons (PMID 9243606)
- citronellal inhibits the reaction [Carrageenan results in increased detection of mechanical stimulus involved in sensory perception of pain], in Foot (PMID 23795810)
- citronellal inhibits the reaction [Dinoprostone results in increased detection of mechanical stimulus involved in sensory perception of pain], in Foot (PMID 23795810)
- citronellal inhibits the reaction [Dopamine results in increased detection of mechanical stimulus involved in sensory perception of pain], in Foot (PMID 23795810)
- citronellal inhibits the reaction [TNF protein results in increased detection of mechanical stimulus involved in sensory perception of pain], in Foot (PMID 23795810)
- Glyburide inhibits the reaction [citronellal inhibits the reaction [Dinoprostone results in increased detection of mechanical stimulus involved in sensory perception of pain]], in Foot (PMID 23795810)
- Nitric Oxide deficiency inhibits the reaction [citronellal inhibits the reaction [Dinoprostone results in increased detection of mechanical stimulus involved in sensory perception of pain]], in Foot (PMID 23795810)
- citronellal inhibits the reaction [Carrageenan results in increased leukocyte chemotaxis involved in inflammatory response], in Peritoneal Cavity (PMID 22446600)
- citronellal results in increased lipid oxidation, in Hippocampus (PMID 25218989)
- [citronellal results in increased lipid oxidation] which results in increased abundance of Malondialdehyde, in Hippocampus (PMID 25218989)
- [citronellal results in increased activity of OR10H28 protein] which results in increased positive regulation of calcium ion import across plasma membrane, in HeLa Cells (PMID 15598656)
- [citronellal results in increased activity of OR1A1B protein] which results in increased positive regulation of calcium ion import across plasma membrane, in HeLa Cells (PMID 15598656)
- [citronellal results in increased activity of OR6E1 protein] which results in increased positive regulation of calcium ion import across plasma membrane, in HeLa Cells (PMID 15598656)
- [GNA15 protein results in increased susceptibility to citronellal] which results in increased positive regulation of cytosolic calcium ion concentration, in HEK293 Cells (PMID 9875846)
